# thiazoline dehydrogenase / protease
KEGG ortholog K24454
Symbol: patG
EC: 1.3.3.16, 3.4.-.-
